Pathway figure: AT1 Receptors: Their Actions from Hypertension to Cognitive Impairment
Paper: AT1 Receptors: Their Actions from Hypertension to Cognitive Impairment. Hanxue Wu, et al. Cardiovasc Toxicol. 2022;22(4):311-325. PMC8868040, F1

Caption: The science of renin-angiotensin system in hypertension and cognitive impairment. Through different signaling pathways, Ang-II leads to specific effects on blood pressure (BP) regulation and hypertension-associated cognitive impairment. In general, Ang-II/AT1R pathway induces deleterious impact on cognitive function, promoting cognitive impairment, while the others exhibit protective effects at different levels
